C5-Branched dibasic acid metabolism in Pseudomonas putida
Subsystem of Nogales2020 - Genome-scale metabolic network of Pseudomonas putida (iJN1462) (BioModels BIOMD0000001093), a genome-scale metabolic model of Pseudomonas putida. It holds 1 reaction and 4 genes.
The model assigns no subsystems; reactions are grouped by the KEGG pathway of their KEGG reaction, so a group may be only a fragment of its pathway.

1. Acetolactate synthase (ACLS), EC 2.2.1.6
   H+ + 2 Pyruvate → (S)-2-Acetolactate + CO2  (cytosol)
   Genes: (ilvH and ilvI) or PP_1157 or PP_3365